bromosporine
Homo sapiens, Comparative Toxicogenomics Database, MeSH C000709339

Effects on cell and tissue processes:
- bromosporine results in decreased cellular metabolic process, in Brain, Cell Line, Tumor (PMID 38172189)
- bromosporine results in decreased cellular metabolic process, in Brain, Cell Line, Tumor, Spheroids, Cellular (PMID 38172189)
